EC 2.4.1.50: procollagen galactosyltransferase

Other names: hydroxylysine galactosyltransferase
Class: Transferases (EC 2.-.-.-) > Glycosyltransferases (EC 2.4.-.-) > Hexosyltransferases (EC 2.4.1.-)
Reaction catalysed:
- (5R)-5-hydroxy-L-lysyl-[collagen] + UDP-alpha-D-galactose = (5R)-5-O-(beta-D-galactosyl)-5-hydroxy-L-lysyl-[collagen] + UDP + H(+)
Rhea reactions: (5R)-5-hydroxy-L-lysyl-[collagen] + UDP-alpha-D-galactose = (5R)-5-O-(beta-D-galactosyl)-5-hydroxy-L-lysyl-[collagen] + UDP + H(+) (RHEA:12637)
Comments:
- Involved in the synthesis of carbohydrate units in complement (cf. EC 2.4.1.66).
Cofactors recorded on its proteins: Fe(2+) (5), L-ascorbate (5), Mn(2+) (5)

Swiss-Prot proteins (13 in 8 organisms):
- Bos taurus (Bovine): COLGALT1 (A5PK45)
- Caenorhabditis elegans: let-268 (Q20679)
- Danio rerio (Zebrafish) (Brachydanio rerio): colgalt1 (A5PMF6)
- Homo sapiens (Human): COLGALT1 (Q8NBJ5), COLGALT2 (Q8IYK4), PLOD3 (O60568)
- Mus musculus (Mouse): Colgalt1 (Q8K297), Colgalt2 (Q6NVG7), Plod3 (Q9R0E1)
- Pongo abelii (Sumatran orangutan) (Pongo pygmaeus abelii): PLOD3 (Q5R6K5)
- Rattus norvegicus (Rat): Plod3 (Q5U367)
- Xenopus laevis (African clawed frog): colgalt1-a (A0JPH3), colgalt1-b (Q5U483)
